Relations of Homo sapiens WNK3 in PhosphoSitePlus, through Pathway Commons

WNK3 controls phosphorylation of SLC12A6 [PMID 19665974, 20068231, 20363803, 21712546, 22424773, 23186163 and 7 more]; WNK1 [PMID 17190791, 18270262, 20354225, 21712546, 22032326, 22424773 and 7 more].